INPP1, inositol polyphosphate-1-phosphatase (Homo sapiens)
==========================================================

Lipid-related gene in the LIPID MAPS Proteome Database (LMP000408). Gene ID 3628. UniProt P49441.

Synonyms: -
Alternate names: inositol polyphosphate 1-phosphatase; IPP; IPPase
Map Location: 2q32
EC Number: 3.1.3.57
Summary: This gene encodes the enzyme inositol polyphosphate-1-phosphatase, one of the enzymes involved in phosphatidylinositol signaling pathways. This enzyme removes the phosphate group at position 1 of the inositol ring from the polyphosphates inositol 1,4-bisphosphate and inositol 1,3,4-trisphophosphate. [provided by RefSeq, Jul 2008]
Catalytic Activity: 1D-myo-inositol 1,4-bisphosphate + H(2)O = 1D- myo-inositol 4-phosphate + phosphate.
Cofactor: Name=Mg(2+); Xref=ChEBI
Enzyme Regulation: Inhibited by Li(+).
Pathway: Signal transduction; phosphatidylinositol signaling pathway.
Similarity: Belongs to the inositol monophosphatase family.
Subunit: Monomer.
Tissue Specificity: Ubiquitously expressed, with highest levels in pancreas and kidney.
KEGG pathways: Inositol phosphate metabolism
BioCyc pathways: D-myo-inositol (1,4,5)-trisphosphate degradation
Reactome pathways: Synthesis of IP2, IP, and Ins in the cytosol
GO function: inositol-1,3,4-trisphosphate 1-phosphatase activity (TAS); inositol-1,4-bisphosphate 1-phosphatase activity (TAS); metal ion binding (IEA)
GO process: dephosphorylation (TAS); inositol phosphate metabolic process (TAS); phosphate-containing compound metabolic process (TAS); phosphatidylinositol phosphorylation (IEA); signal transduction (TAS); small molecule metabolic process (TAS)
GO component: cytosol (TAS)
Domains: Inositol monophosphatase, conserved site; Inositol monophosphatase, metal-binding site; Inositol_monophosphatase